# PR:000028870

Organism: Arabidopsis thaliana
Source: iPTMnet
Note: the organism is that of the substrates

Substrates (phosphorylation sites) (1):
- DCP1 (decapping 1): S237 (PRO); PMID 22407295
